Organism: Salmonella paratyphi A (strain AKU_12601)

Sub-pathway: D-glyceraldehyde 3-phosphate and pyruvate from D-galactonate
Step 1 of 3: D-galactonate dehydratase, gene dgoD (SSPA3433.1), UniProt B5BIK9, EC 4.2.1.6
  D-galactonate = 2-dehydro-3-deoxy-D-galactonate + H2O [RHEA:18649]
  Cofactors: Mg(2+)
  Evidence for the pathway: by sequence model

Pathway: D-galactonate degradation (carbohydrate acid metabolism) in Salmonella paratyphi A (strain AKU_12601).
